tautomycin
Mus musculus, Comparative Toxicogenomics Database, MeSH C053079

Interactions in context:
- [tautomycin results in decreased activity of PPP1CC protein] which affects the localization of CALR protein (PMID 17187072)
- tautomycin inhibits the reaction [[Hydrogen Peroxide co-treated with Tetradecanoylphorbol Acetate] results in increased activity of RAF1 protein] (PMID 14623285)
